Enzyme: acyl-CoA 5-desaturase
EC 1.14.19.37
Class: Oxidoreductases > Acting on paired donors, with incorporation or reduction of molecular oxygen > With oxidation of a pair of donors resulting in the reduction of O2 to two molecules of water
Systematic name: acyl-CoA,acceptor:oxygen oxidoreductase (5,6 cis-dehydrogenating)
Also called: acyl-CoA 5-desaturase (non-methylene-interrupted)

Reaction:
(1) (11Z,14Z)-icosa-11,14-dienoyl-CoA + reduced acceptor + O2 = (5Z,11Z,14Z)-icosa-5,11,14-trienoyl-CoA + acceptor + 2 H2O
(2) (11Z,14Z,17Z)-icosa-11,14,17-trienoyl-CoA + reduced acceptor + O2 = (5Z,11Z,14Z,17Z)-icosa-5,11,14,17-tetraenoyl-CoA + acceptor + 2 H2O

Reactions in KEGG:
(11Z,14Z)-Icosadienoyl-CoA + Reduced acceptor + Oxygen <=> (5Z,11Z,14Z)-Icosa-5,11,14-trienoyl-CoA + Acceptor + 2 H2O (R11057)
(11Z,14Z,17Z)-Icosatrienoyl-CoA + Reduced acceptor + Oxygen <=> (5Z,11Z,14Z,17Z)-Icosa-5,11,14,17-tetraenoyl-CoA + Acceptor + 2 H2O (R11058)

Substrates:
(11Z,14Z)-icosa-11,14-dienoyl-CoA; reduced acceptor; O2; (11Z,14Z,17Z)-icosa-11,14,17-trienoyl-CoA

Products:
(5Z,11Z,14Z)-icosa-5,11,14-trienoyl-CoA; acceptor; H2O; (5Z,11Z,14Z,17Z)-icosa-5,11,14,17-tetraenoyl-CoA

Comment:
The enzyme, characterized from the plant Anemone leveillei, introduces a cis double bond at carbon 5 of acyl-CoAs that do not contain a double bond at position 8. In vivo it forms non-methylene-interrupted polyunsaturated fatty acids such as sciadonate and juniperonate. When expressed in Arabidopsis thaliana the enzyme could also act on unsaturated substrates such as palmitoyl-CoA. cf. EC 1.14.19.44, acyl-CoA (8-3)-desaturase.

History:
EC 1.14.19.37 created 2015

References:
Sayanova O et al. Cloning and characterization of unusual fatty acid desaturases from Anemone leveillei: identification of an acyl-coenzyme A C20 Delta5-desaturase responsible for the synthesis of sciadonic acid. Plant Physiol 144:455-67 (2007) PMID:17384161
